small nucleolar RNA SNORD31
KEGG ortholog K14893
Symbol: SNORD31, U31, SNR67

Genes in model organisms
  Homo sapiens (human): SNORD31B, SNORD31
  Mus musculus (house mouse): Gm23246
  Drosophila melanogaster (fruit fly): Dmel_CR32887, Dmel_CR32897, Dmel_CR32898, Dmel_CR32899
  Saccharomyces cerevisiae (budding yeast): SNR67
  Arabidopsis thaliana (thale cress): AT1G06233, AT1G06263
  Rattus norvegicus (rat): Snord31bl1
